FBXO28: innate immunity interactions
Curated in InnateDB. Organism: Homo sapiens.

- ZWINT interacts with FBXO28 (physical association). anti tag coimmunoprecipitation, epithelial cell, embryonic kidney cell line, PMID 26186194